Rosiptor (USAN/INN)
KEGG drug D11275

## Properties
* Formula: C20H35NO2
* Exact mass: 321.2668
* Mol weight: 321.50

## Efficacy
* Anti-inflammatory

## Targets
* INPP5D (SHIP1)

## Pathways of the targets
* Phosphatidylinositol signaling system (hsa04070)
* Fc epsilon RI signaling pathway (hsa04664)
* Fc gamma R-mediated phagocytosis (hsa04666)

## Classification
* Target-based classification of drugs > Enzymes > Hydrolases (EC3) > Phosphatases > INPP5D (SHIP1)

## Comment
* Treatment of interstitial cystitis/bladder pain syndrome
* Chemical structure group: DG02961

## Cross-references
* CAS: 782487-28-9
* PubChem: 384585253
